Regulon: MetR regulon
Organism: Haemophilus influenzae Rd KW20
Source: RegPrecise 3
Regulator type: Transcription factor
Regulation mode: repressor (activator)
Size: 5 genes in 5 operons
Method: comparative genomics reconstruction; positions are relative to the first gene's start codon
Biological process: Methionine biosynthesis
Effector: Homocysteine
Regulator family: LysR
Regulator locus tag: HI1739
Regulog: MetR - Pasteurellales

Regulated operons:
- metE. Site: ATGAATTTATTTAAT at -128 (score 5.2). Genes: metE (HI1702): 5-methyltetrahydropteroyltriglutamate--homocysteine methyltransferase (EC 2.1.1.14).
- HI0736. Site: ATGATTAGATTTCAT at -55 (score 4.8). Genes: HI0736: hypothetical sodium-dependent transporter.
- metR. Sites: ATTAATTTTATTAAT at -82 (score 5); ATGAATATTATTAAT at -13 (score 5.2). Genes: metR (HI1739): Homocysteine-responsive transcriptional regulator of methionine metabolism, LysR family.
- glyA. Site: ATGAATTAATTTCAT at -109 (score 5.5). Genes: glyA (HI0889): Serine hydroxymethyltransferase (EC 2.1.2.1).
- metF. Site: ATTAATAATAATCAT at -100 (score 4.7). Genes: metF (HI1444): 5,10-methylenetetrahydrofolate reductase (EC 1.5.1.20).
